26S proteasome

Organism: Homo sapiens

Reactions it takes part in
[Protein Substrates:Ubiquitin Complex] + 26S proteasome => [26S proteasome:Ubiquitin Complex:Protein Substrates]
[26S proteasome:Ubiquitin Complex:Protein Substrates] => Peptide; catalysed by Deubiquitinating enzyme 1
[26S proteasome:Ubiquitin Complex:Protein Substrates] => Ubiquitin Complex; catalysed by Deubiquitinating enzyme 1
[26S proteasome:Ubiquitin Complex:Protein Substrates] => Peptide

Subunits
Proteasome subunit alpha type-1 (PSMA1, UniProt P25786), EC 3.4.25.1. The proteasome is a multicatalytic proteinase complex which is characterized by its ability to cleave peptides with Arg, Phe, Tyr, Leu, and Glu adjacent to the leaving group at neutral or slightly basic pH. The proteasome has an ATP-dependent proteolytic activity. Mediates the lipopolysaccharide-induced signal transduction in the macrophage proteasome (By similarity). Might be involved in the anti-inflammatory response of macrophages during the interaction with C.albicans heat-inactivated cells (By similarity).
Proteasome subunit alpha type-2 (PSMA2, UniProt P25787), EC 3.4.25.1. The proteasome is a multicatalytic proteinase complex which is characterized by its ability to cleave peptides with Arg, Phe, Tyr, Leu, and Glu adjacent to the leaving group at neutral or slightly basic pH. The proteasome has an ATP-dependent proteolytic activity. PSMA2 may have a potential regulatory effect on another component(s) of the proteasome complex through tyrosine phosphorylation.
Proteasome subunit alpha type-3 (PSMA3, UniProt P25788), EC 3.4.25.1. The proteasome is a multicatalytic proteinase complex which is characterized by its ability to cleave peptides with Arg, Phe, Tyr, Leu, and Glu adjacent to the leaving group at neutral or slightly basic pH. The proteasome has an ATP-dependent proteolytic activity. Binds to the C-terminus of CDKN1A and thereby mediates its degradation. Negatively regulates the membrane trafficking of the cell-surface thromboxane A2 receptor (TBXA2R) isoform 2.
Proteasome subunit alpha type-4 (PSMA4, UniProt P25789), EC 3.4.25.1. The proteasome is a multicatalytic proteinase complex which is characterized by its ability to cleave peptides with Arg, Phe, Tyr, Leu, and Glu adjacent to the leaving group at neutral or slightly basic pH. The proteasome has an ATP-dependent proteolytic activity.
Proteasome subunit alpha type-5 (PSMA5, UniProt P28066), EC 3.4.25.1. The proteasome is a multicatalytic proteinase complex which is characterized by its ability to cleave peptides with Arg, Phe, Tyr, Leu, and Glu adjacent to the leaving group at neutral or slightly basic pH. The proteasome has an ATP-dependent proteolytic activity.
Proteasome subunit alpha type-6 (PSMA6, UniProt P60900), EC 3.4.25.1. The proteasome is a multicatalytic proteinase complex which is characterized by its ability to cleave peptides with Arg, Phe, Tyr, Leu, and Glu adjacent to the leaving group at neutral or slightly basic pH. The proteasome has an ATP-dependent proteolytic activity.
Proteasome subunit alpha type-7 (PSMA7, UniProt O14818), EC 3.4.25.1. The proteasome is a multicatalytic proteinase complex which is characterized by its ability to cleave peptides with Arg, Phe, Tyr, Leu, and Glu adjacent to the leaving group at neutral or slightly basic pH. The proteasome has an ATP-dependent proteolytic activity. Plays an important role in the regulation of cell proliferation or cell cycle control, transcriptional regulation, immune and stress response, cell differentiation, and apoptosis. Interacts with some important proteins involved in transcription factor regulation, cell cycle transition, viral replication and even tumor initiation and progression. Inhibits the transactivation function of HIF-1A under both normoxic and hypoxia-mimicking conditions. The interaction with EMAP2 increases the proteasome-mediated HIF-1A degradation under the hypoxic conditions. Plays a role in hepatitis C virus internal ribosome entry site-mediated translation. Mediates nuclear translocation of the androgen receptor (AR) and thereby enhances androgen-mediated transactivation. Promotes MAVS degradation and thereby negatively regulates MAVS-mediated innate immune response.
Proteasome subunit beta type-1 (PSMB1, UniProt P20618), EC 3.4.25.1. The proteasome is a multicatalytic proteinase complex which is characterized by its ability to cleave peptides with Arg, Phe, Tyr, Leu, and Glu adjacent to the leaving group at neutral or slightly basic pH. The proteasome has an ATP-dependent proteolytic activity.
Proteasome subunit beta type-2 (PSMB2, UniProt P49721), EC 3.4.25.1. The proteasome is a multicatalytic proteinase complex which is characterized by its ability to cleave peptides with Arg, Phe, Tyr, Leu, and Glu adjacent to the leaving group at neutral or slightly basic pH. The proteasome has an ATP-dependent proteolytic activity. This subunit has a trypsin-like activity.
Proteasome subunit beta type-3 (PSMB3, UniProt P49720), EC 3.4.25.1. The proteasome is a multicatalytic proteinase complex which is characterized by its ability to cleave peptides with Arg, Phe, Tyr, Leu, and Glu adjacent to the leaving group at neutral or slightly basic pH. The proteasome has an ATP-dependent proteolytic activity.
Proteasome subunit beta type-4 (PSMB4, UniProt P28070), EC 3.4.25.1. The proteasome is a multicatalytic proteinase complex which is characterized by its ability to cleave peptides with Arg, Phe, Tyr, Leu, and Glu adjacent to the leaving group at neutral or slightly basic pH. The proteasome has an ATP-dependent proteolytic activity. Mediates the lipopolysaccharide-induced signal macrophage proteasome (By similarity). SMAD1/OAZ1/PSMB4 complex mediates the degradation of the CREBBP/EP300 repressor SNIP1.
Proteasome subunit beta type-5 (PSMB5, UniProt P28074), EC 3.4.25.1. The proteasome is a multicatalytic proteinase complex which is characterized by its ability to cleave peptides with Arg, Phe, Tyr, Leu, and Glu adjacent to the leaving group at neutral or slightly basic pH. The proteasome has an ATP-dependent proteolytic activity. This unit is responsible of the chymotrypsin-like activity of the proteasome and is one of the principal target of the proteasome inhibitor bortezomib. May catalyze basal processing of intracellular antigens. Plays a role in the protection against oxidative damage through the Nrf2-ARE pathway (By similarity).
Proteasome subunit beta type-6 (PSMB6, UniProt P28072), EC 3.4.25.1. The proteasome is a multicatalytic proteinase complex which is characterized by its ability to cleave peptides with Arg, Phe, Tyr, Leu, and Glu adjacent to the leaving group at neutral or slightly basic pH. The proteasome has an ATP-dependent proteolytic activity. This unit is responsible of the peptidyl glutamyl-like activity. May catalyze basal processing of intracellular antigens.
Proteasome subunit beta type-7 (PSMB7, UniProt Q99436), EC 3.4.25.1. The proteasome is a multicatalytic proteinase complex which is characterized by its ability to cleave peptides with Arg, Phe, Tyr, Leu, and Glu adjacent to the leaving group at neutral or slightly basic pH. The proteasome has an ATP-dependent proteolytic activity. This unit is responsible of the trypsin-like activity.
26S protease regulatory subunit 4 (PSMC1, UniProt P62191). The 26S protease is involved in the ATP-dependent degradation of ubiquitinated proteins. The regulatory (or ATPase) complex confers ATP dependency and substrate specificity to the 26S complex.
26S protease regulatory subunit 7 (PSMC2, UniProt P35998). The 26S protease is involved in the ATP-dependent degradation of ubiquitinated proteins. The regulatory (or ATPase) complex confers ATP dependency and substrate specificity to the 26S complex. In case of HIV-1 infection, positive modulator of Tat-mediated transactivation.
26S protease regulatory subunit 6A (PSMC3, UniProt P17980). The 26S protease is involved in the ATP-dependent degradation of ubiquitinated proteins. The regulatory (or ATPase) complex confers ATP dependency and substrate specificity to the 26S complex (By similarity). In case of HIV-1 infection, suppresses Tat-mediated transactivation.
26S protease regulatory subunit 6B (PSMC4, UniProt P43686). The 26S protease is involved in the ATP-dependent degradation of ubiquitinated proteins. The regulatory (or ATPase) complex confers ATP dependency and substrate specificity to the 26S complex.
26S protease regulatory subunit 8 (PSMC5, UniProt P62195). The 26S protease is involved in the ATP-dependent degradation of ubiquitinated proteins. The regulatory (or ATPase) complex confers ATP dependency and substrate specificity to the 26S complex.
26S protease regulatory subunit 10B (PSMC6, UniProt P62333). The 26S protease is involved in the ATP-dependent degradation of ubiquitinated proteins. The regulatory (or ATPase) complex confers ATP dependency and substrate specificity to the 26S complex.
26S proteasome non-ATPase regulatory subunit 13 (PSMD13, UniProt Q9UNM6). Acts as a regulatory subunit of the 26S proteasome which is involved in the ATP-dependent degradation of ubiquitinated proteins.
26S proteasome non-ATPase regulatory subunit 4 (PSMD4, UniProt P55036). Binds and presumably selects ubiquitin-conjugates for destruction. Displays selectivity for longer polyubiquitin chains. Modulates intestinal fluid secretion.